One subsystem of iEC1349_Crooks, a genome-scale metabolic model of Escherichia coli ATCC 8739: 47 reactions and 41 genes.
The model file names no subsystems; reactions are grouped by the subsystem or pathway that their identifiers have in BiGG, VMH, KEGG or MetaCyc, so a group may be only a fragment of its pathway.

- N2-Acetyl-L-ornithine + H2O → Acetate + Ornithine in the cytosol. Acetylornithine deacetylase (EC 3.5.1.16, 3.5.1.14), encoded by ECOLC_RS21865.
- Carbamoyl phosphate + Ornithine ⇌ L-Citrulline + H+ + Phosphate in the cytosol. Ornithine carbamoyltransferase (EC 2.1.3.3), encoded by ECOLC_RS20215 or Deleted [deleted].
- L-Aspartate + ATP + L-Citrulline → AMP + N(omega)-(L-Arginino)succinate + H+ + Diphosphate in the cytosol. Argininosuccinate synthase (EC 6.3.4.5), encoded by ECOLC_RS02800.
- N(omega)-(L-Arginino)succinate ⇌ L-Arginine + Fumarate in the cytosol. Argininosuccinate lyase (EC 4.3.2.1), encoded by ECOLC_RS21850.
- L-Arginine + Succinyl-CoA → CoA + H+ + N2-Succinyl-L-arginine in the cytosol. Arginine succinyltransferase (EC 2.3.1.109), encoded by ECOLC_RS10135.
- 2 H2O + 2 H+ + N2-Succinyl-L-arginine → CO2 + 2 Ammonium + N2-Succinyl-L-ornithine in the cytosol. Succinylarginine dihydrolase (EC 3.5.3.23), encoded by ECOLC_RS10145.
- 2-Oxoglutarate + N2-Succinyl-L-ornithine → L-Glutamate + N2-Succinyl-L-glutamate 5-semialdehyde in the cytosol. Succinylornithine transaminase (EC 2.6.1.81), encoded by ECOLC_RS10130.
- Acetyl-CoA + L-Glutamate → N-Acetyl-L-glutamate + CoA + H+ in the cytosol. N-acetylglutamate synthase (EC 2.3.1.1), encoded by ECOLC_RS04790.
- N-Acetyl-L-glutamate + ATP → N-Acetyl-L-glutamyl 5-phosphate + ADP in the cytosol. Acetylglutamate kinase (EC 2.7.2.8), encoded by ECOLC_RS21855.
- N-Acetyl-L-glutamate 5-semialdehyde + NADP+ + Phosphate ⇌ N-Acetyl-L-glutamyl 5-phosphate + H+ + NADPH in the cytosol. N-acetyl-g-glutamyl-phosphate reductase (EC 1.2.1.38), encoded by ECOLC_RS21860.
- N2-Acetyl-L-ornithine + 2-Oxoglutarate ⇌ N-Acetyl-L-glutamate 5-semialdehyde + L-Glutamate in the cytosol. Acetylornithine transaminase (EC 2.6.1.11), encoded by ECOLC_RS10130 or ECOLC_RS01870.
- N-Acetyl-L-glutamate 5-semialdehyde + H2O → Acetate + L-Glutamate 5-semialdehyde in the cytosol. N-acetylornithine deacetylase, encoded by ECOLC_RS21865.
- L-Glutamate 5-semialdehyde → 1-Pyrroline-5-carboxylate + H2O + H+ in the cytosol. L-glutamate 5-semialdehyde dehydratase (spontaneous), spontaneous (no gene).
- 1-Pyrroline-5-carboxylate + 2 H2O + NAD+ → L-Glutamate + H+ + NADH in the cytosol. 1-pyrroline-5-carboxylate dehydrogenase (EC 1.5.1.12, 1.2.1.88), encoded by putA [ECOLC_RS13870].
- ATP + L-Glutamate → ADP + L-Glutamate 5-phosphate in the cytosol. Glutamate 5-kinase (EC 2.7.2.11), encoded by ECOLC_RS17945.
- L-Glutamate 5-phosphate + H+ + NADPH → L-Glutamate 5-semialdehyde + NADP+ + Phosphate in the cytosol. Glutamate-5-semialdehyde dehydrogenase (EC 1.2.1.41), encoded by ECOLC_RS17940.
- 2-Oxoglutarate + Ornithine ⇌ L-Glutamate 5-semialdehyde + L-Glutamate in the cytosol. Ornithine transaminase (EC 2.6.1.13), encoded by ECOLC_RS03320.
- 2-keto-4-methylthiobutyrate + L-Glutamate → 2-Oxoglutarate + L-Methionine in the cytosol. 2-keto-4-methylthiobutyrate transamination (EC 2.6.1.57, 2.6.1.5), no gene assigned.
- 4-Aminobutanoate + 2-Oxoglutarate → L-Glutamate + Succinic semialdehyde in the cytosol. 4-aminobutyrate transaminase (EC 2.6.1.19), encoded by ECOLC_RS05580 or ECOLC_RS12440.
- H+ + NADH + Succinic semialdehyde ⇌ Gamma-hydroxybutyrate + NAD+ in the cytosol. Gamma-hydroxybutyrate dehydrogenase (NADH) (EC 1.1.1.61), encoded by ECOLC_RS22300.
- H2O + NADP+ + Succinic semialdehyde → 2 H+ + NADPH + Succinate in the cytosol. Succinate-semialdehyde dehydrogenase (NADP) (EC 1.2.1.79, 1.2.1.16), encoded by ECOLC_RS05585 or ECOLC_RS11435.
- H2O + NAD+ + Succinic semialdehyde → 2 H+ + NADH + Succinate in the cytosol. Succinate-semialdehyde dehydrogenase (NAD) (EC 1.2.1.16, 1.2.1.24), encoded by ECOLC_RS11435.
- 2-Oxoglutarate + Putrescine → 4-Aminobutanal + L-Glutamate in the cytosol. Putrescine Transaminase (EC 2.6.1.29, 2.6.1.82), encoded by ECOLC_RS03320.
- 4-Aminobutanal + H2O + NAD+ → 4-Aminobutanoate + 2 H+ + NADH in the cytosol. Aminobutyraldehyde dehydrogenase (EC 1.2.1.19, 1.2.1.3, 1.2.1.-), encoded by ECOLC_RS11865.
- 1-Pyrroline-5-carboxylate + 2 H+ + NADPH → NADP+ + L-Proline in the cytosol. Pyrroline-5-carboxylate reductase (EC 1.5.1.2), encoded by ECOLC_RS17440.
- FAD + L-Proline → 1-Pyrroline-5-carboxylate + FADH2 + H+ in the cytosol. Proline dehydrogenase (EC 1.5.-.-, 1.5.99.8), encoded by putA [ECOLC_RS13870].
- H2O + NAD+ + N2-Succinyl-L-glutamate 5-semialdehyde → 2 H+ + NADH + N2-Succinyl-L-glutamate in the cytosol. Succinylglutamic semialdehyde dehydrogenase (EC 1.2.1.71), encoded by ECOLC_RS10140.
- H2O + N2-Succinyl-L-glutamate → L-Glutamate + Succinate in the cytosol. Succinylglutamate desuccinylase (EC 3.5.1.96), encoded by ECOLC_RS10150.
- L-Arginine + H+ → Agmatine + CO2 in the cytosol. Arginine decarboxylase (EC 4.1.1.19), encoded by ECOLC_RS21035.
- Agmatine + H2O → Putrescine + Urea in the cytosol. Agmatinase (EC 3.5.3.11), encoded by ECOLC_RS04130.
- S-Adenosylmethioninamine + Putrescine → 5-Methylthioadenosine + H+ + Spermidine in the cytosol. Spermidine synthase (EC 2.5.1.16), encoded by ECOLC_RS19000.
- 5-Methylthioadenosine + H2O → 5-Methylthio-D-ribose + Adenine in the cytosol. Methylthioadenosine nucleosidase (EC 3.2.2.9, 3.2.2.16), encoded by ECOLC_RS18805.
- 5-Methylthio-D-ribose + ATP → 5-Methylthio-5-deoxy-D-ribose 1-phosphate + ADP + H+ in the cytosol. 5-methylthioribose kinase (EC 2.7.1.100), no gene assigned.
- 5-Methylthio-5-deoxy-D-ribose 1-phosphate ⇌ 5-Methylthio-5-deoxy-D-ribulose 1-phosphate in the cytosol. 5-methylthioribose-1-phosphate isomerase (EC 5.3.1.23), no gene assigned.
- 5-Methylthio-5-deoxy-D-ribulose 1-phosphate → 2,3-diketo-5-methylthio-1-phosphopentane + H2O in the cytosol. 5-Methylthio-5-deoxy-D-ribulose 1-phosphate dehydratase (EC 4.2.1.109), no gene assigned.
- 2,3-diketo-5-methylthio-1-phosphopentane + H2O + O2 → 2-keto-4-methylthiobutyrate + Formate + 2 H+ + Phosphate in the cytosol. 2,3-diketo-5-methylthio-1-phosphopentane degradation reaction, no gene assigned.
- 2,3-diketo-5-methylthio-1-phosphopentane + 3 H2O + 2 NAD+ → 2-keto-4-methylthiobutyrate + Formate + 4 H+ + 2 NADH + Phosphate in the cytosol. 2,3-diketo-5-methylthio-1-phosphopentane degradation reaction, no gene assigned.
- ATP + Reduced glutathione + Spermidine → ADP + Glutathionylspermidine + H+ + Phosphate in the cytosol. Glutathionylspermidine synthetase (EC 6.3.1.8, 6.3.1.9), encoded by ECOLC_RS03750.
- Glutathionylspermidine + H2O → Reduced glutathione + Spermidine in the cytosol. Glutathionylspermidine amidase (EC 3.5.1.-, 3.5.1.78), encoded by ECOLC_RS03750.
- Acetyl-CoA + Spermidine → N1-Acetylspermidine + CoA + H+ in the cytosol. Spermidine acetyltransferase (EC 2.3.1.57), encoded by ECOLC_RS10985.
- Acetyl-CoA + Spermidine → CoA + H+ + N8-Acetylspermidine in the cytosol. Spermidine acetyltransferase (N8) (EC 2.6.1.29, 2.3.1.57), encoded by ECOLC_RS10985.
- H+ + Ornithine → CO2 + Putrescine in the cytosol. Ornithine Decarboxylase (EC 4.1.1.17), encoded by ECOLC_RS03985 or ECOLC_RS15925.
- S-Adenosyl-L-methionine + H+ → S-Adenosylmethioninamine + CO2 in the cytosol. Adenosylmethionine decarboxylase (EC 4.1.1.50), encoded by ECOLC_RS19005.
- 1,5-Diaminopentane + S-Adenosylmethioninamine → 5-Methylthioadenosine + H+ + N-3-aminopropyl-1,5-diaminopentane in the cytosol. Aminopropylcadaverine synthase (EC 2.5.1.16), encoded by ECOLC_RS19000.
- H2O + L-Prolinylglycine → Glycine + L-Proline in the cytosol. Aminopeptidase (pro-gly), encoded by ECOLC_RS20185 or ECOLC_RS17970 or ECOLC_RS06205 or ECOLC_RS14315.
- L-Arginine + H+ → Agmatine + CO2 in the periplasm. Arginine decarboxylase (EC 4.1.1.19), encoded by ECOLC_RS04125.
- 2 ATP + L-Glutamine + H2O + Bicarbonate → 2 ADP + Carbamoyl phosphate + L-Glutamate + 2 H+ + Phosphate in the cytosol. Carbamoyl-phosphate synthase (glutamine-hydrolysing) (EC 6.3.5.5), encoded by ECOLC_RS19445 and carB [ECOLC_RS19440].

Genes: ECOLC_RS05580, ECOLC_RS12440, ECOLC_RS11865, ECOLC_RS21855, ECOLC_RS04790, ECOLC_RS21860, ECOLC_RS21865, ECOLC_RS10130, ECOLC_RS01870, ECOLC_RS19005, ECOLC_RS04130, ECOLC_RS20185, ECOLC_RS17970, ECOLC_RS06205, ECOLC_RS14315, ECOLC_RS19000, ECOLC_RS10135, ECOLC_RS21035, ECOLC_RS04125, ECOLC_RS21850, ECOLC_RS02800, ECOLC_RS17940, ECOLC_RS22300, ECOLC_RS17945, ECOLC_RS03750, ECOLC_RS18805, putA, ECOLC_RS20215, Deleted, ECOLC_RS03985, ECOLC_RS15925, ECOLC_RS17440, ECOLC_RS03320, ECOLC_RS10145, ECOLC_RS10150, ECOLC_RS10140, ECOLC_RS10985, ECOLC_RS05585, ECOLC_RS11435, ECOLC_RS19445, carB

Subsystem: Arginine and proline metabolism